Hydroxyethyl Starch Derivatives
Rattus norvegicus, Comparative Toxicogenomics Database, MeSH D006895

Interactions in context:
- Hydroxyethyl Starch Derivatives inhibits the reaction [Lipopolysaccharides results in increased expression of TLR4 mRNA] (PMID 21415432)
